Activation of the Akt pathway through binding of a ligand to a receptor, tyrosine kinase
Lymphangioleiomyomatosis. Francis X. McCormack. MedGenMed. 2006;8(1):15-15. PMC1682009, F1

Activation of the Akt pathway through binding of a ligand to a receptor, tyrosine kinase. Binding of insulin to the insulin-receptor results in a cascade of signaling events, which activate Akt and trigger protein synthesis and cell growth. Tuberin and hamartin form a complex that maintains the small G protein, Rheb, in the inactivated state. Phosphorylation of tuberin results in loss of its GTPase activating activity (GAP), allowing Rheb to activate mTOR and other downstream targets. Loss of tuberin or hamartin function through genetic mutations can result in constitutive activation of protein translation and cell growth, which is believed to play an important role in hamartoma formation in TSC and LAM. Signaling through mTOR can be inhibited by sirolimus or rapamycin, as well as other mTOR inhibitors.

Possible Homo sapiens genes, matched automatically to the figure's text: PDK1, TSC2, RHEB, MTOR, EIF4E, TSC1
